Pathway figure: Trypsin-dependent pathological pathway in chronic pancreatitis
Paper: Genetic Risk in Chronic Pancreatitis: The Trypsin-Dependent Pathway. Eszter Hegyi, et al. Dig Dis Sci. 2017;62(7):1692-1701. PMC5487703, F1
Possible Homo sapiens genes, matched automatically to the figure's text: PRSS1, CTRC, SPINK1

Caption: Trypsin-dependent pathological pathway in chronic pancreatitis. Activation of PRSS1 trypsinogen to active trypsin in the pancreas is responsible for disease onset and progression. Protective mechanisms to control trypsinogen activation include trypsin inhibition by SPINK1 and trypsinogen degradation by chymotrypsin C (CTRC) and trypsin. CTRC cleaves the Leu81-Glu82 peptide bond, and trypsin cleaves the Arg122-Val123 peptide bond; the combination of these two cleavages results in irreversible trypsinogen degradation. CTRC also stimulates autoactivation of cationic trypsinogen by cleaving the Phe18-Asp19 peptide bond in the activation peptide. The shortened activation peptide is more susceptible to trypsin-mediated activation at the Lys23-Ile24 peptide bond. The indicated hereditary pancreatitis-associated PRSS1 mutations increase trypsinogen autoactivation by inhibition of CTRC-dependent trypsinogen degradation (red arrow) or by increasing CTRC-dependent stimulation of autoactivation (green arrow, mutations in orange type). Activation peptide mutations directly stimulate autoactivation independently of CTRC function (green arrow, mutations in black type). Loss-of-function mutations in SPINK1 reduce inhibitor expression and thus compromise trypsin inhibition. Loss-of function mutations in CTRC reduce secretion, block zymogen activation, diminish catalytic activity or promote degradation by trypsin, and therefore impair protective trypsinogen degradation. p.insIDK indicates mutation p.K23_I24insIDK. Figure modified from Ref. []
